Organism: Mycobacterium tuberculosis H37Rv
Source: Abasy Atlas

Repressed targets (1):
- higB3, hypothetical protein: weak evidence

Regulon: higA3 regulon
